Protein: MCF2 (MCF.2 cell line derived transforming sequence)
Species: Homo sapiens
Database: PhosphoSitePlus regulatory sites
Protein type: Apoptosis; Cell development/differentiation; GEF; GEF, Rac/Rho; Motility/polarity/chemotaxis; Oncoprotein
UniProt: P10911

Modified sites with a known effect (1):
- Y510 phosphorylation: LIQTERVyVRELYTV | domain RhoGEF | function: activity, induced; molecular association, regulation; intracellular localization | process: cytoskeletal reorganization | protein binding: GRB2 (induced); CDC42 (induced); RHOA (induced) | note: RhoA-GTPases activity induced transcriptional activation of NFkB | PMID 24778185
